Compound: 2,5-Dimethoxyamphetamine
KEGG compound C22738
Also called: 2,5-DMA; 2,5-Dimethoxy-alpha-methylphenethylamine

Properties
- Formula: C11H17NO2
- Exact mass: 195.1259
- Mol weight: 195.26

Classification
- Narcotics and psychotropics in Japan [br08308.html] > Narcotics by Cabinet Order Article 1 (163 substances)

Cross-references
- CAS: 2801-68-5
- PubChem: 497620093
